MetaCyc pathway class: Denitrification

ModelSEED biochemistry holds 19 reactions in this class.

Broader classes: Nitrogen Compound Metabolism; Inorganic Nutrient Metabolism; Degradation/Utilization/Assimilation

Pathways whose reactions all fall in this class (6):
- ammonia oxidation I (aerobic) (3 reactions)
- methane oxidation to methanol I (3 reactions)
- nitrate reduction I (denitrification) (10 reactions)
- nitrate reduction VII (denitrification) (10 reactions)
- nitrifier denitrification (7 reactions)
- nitrite-dependent anaerobic methane oxidation (5 reactions)